Enzyme: ADCK5
Organism: Homo sapiens
Modification: phosphorylation
Protein name: Uncharacterized aarF domain-containing protein kinase 5

Substrates and sites (the sources may list a subunit or partner of the modifying enzyme):
1. SOX9: Ser181 [PhosphoSite, SIGNOR; PMID 32277958]